Reaction: benzoyl-CoA + 2 ATP + 2 Reduced-ferredoxins + 2 H2O = cyclohexa-1,5-diene-1-carbonyl-CoA + 2 ADP + 2 Oxidized-ferredoxins + 2 phosphate
Mass and charge balanced.

The same reaction in each source database:
- ModelSEED: 2 ADP + 2 Phosphate + Cyclohexa-1,5-dienecarbonyl-CoA + 2 Oxidized-ferredoxins = 2 H2O + 2 ATP + Benzoyl-CoA + 2 Reduced-ferredoxins

Names: benzoyl-CoA reductase
EC numbers: 1.3.7.8 (benzoyl-CoA reductase)
Source identifiers: ModelSEED rxn43023
MetaNetX MNXR184920
